Organism: Homo sapiens

Complexes listed under this subunit:
- [this subunit] x3 [PDB; PDB:5zi6, PDB:5wwz]

Subunit: MEX3C